MNXR133135: lignin peroxidase

Reaction: H2O2 (MNXM732620) + vanillate (MNXM982) = Acceptor (MNXM8975) + 2 H2O (WATER)
Not balanced or not checked.
Compounds:
- H2O2 (MNXM732620; chebi:16240), H2O2, charge 0, SMILES [H]OO[H]
- vanillate (MNXM982; chebi:16632), C8H7O4, charge -1, SMILES COC1=C(O)C=CC(C(=O)[O-])=C1
- Acceptor (MNXM8975; keggC:C00028)
- H2O (WATER; mnx:WATER), H2O, charge 0, SMILES [H]O[H]
EC numbers: 1.11.1.14 (lignin peroxidase)

The same reaction in each source database:
- SABIO-RK 7025: H2O2 + Vanillate = 2 H2O + Oxidized donor
